Organism: Homo sapiens

Regulation collected from pathway and interaction resources:
- MAPK14 (Mitogen-activated protein kinase 14) activates [this gene product] [HINT, HPRD, InnateDB, IntAct, Lit-BM-17, PhosphoPoint, SIGNOR, SPIKE, Wang; PMID 11278799, 20347885, 27880917, 7535770, 11359773, 20936779, 25241761, 11062068]
- MAPK1 (Mitogen-activated protein kinase 1) activates or inhibits [this gene product] [ELM, HINT, HPRD, HPRD-phos, InnateDB, Kinexus, LMPID, Lit-BM-17, PhosphoNetworks, PhosphoPoint, PhosphoSite, SIGNOR, SPIKE, Wang, iPTMnet, phosphoELM; PMID 16286470, 9925641, 10617468, 11278799, 18519678, 11953434, 17145710]
- MAPK3 (Mitogen-activated protein kinase 3) activates or inhibits [this gene product] [BEL-Large-Corpus, HINT, HPRD, HPRD-phos, InnateDB, IntAct, Lit-BM-17, PhosphoNetworks, PhosphoPoint, PhosphoSite, SIGNOR, Sparser, Wang, iPTMnet, phosphoELM; PMID 10617468, 11278799, 20347885, 25241761, 25204653, 16286470, 24253595]
- SKP2 (S-phase kinase-associated protein 2) activates [this gene product] [HPRD, SPIKE, Wang; PMID 18519678, 16286470, 17145710]
- EGR1 (Early growth response protein 1) activates [this gene product] [SPIKE; PMID 11165042]
- ELAVL1 (ELAV-like protein 1) activates [this gene product] [SPIKE; PMID 18490444]
- EP300 (Histone acetyltransferase p300) activates [this gene product] [SIGNOR, iPTMnet; PMID 20626350]
- MAP2K1 (Dual specificity mitogen-activated protein kinase kinase 1) acts on [this gene product] [PhosphoSite; PMID 10617468]
- MAP2K2 (Dual specificity mitogen-activated protein kinase kinase 2) acts on [this gene product] [PhosphoSite; PMID 10617468]
- MAPK12 (Mitogen-activated protein kinase 12) acts on [this gene product] [HPRD, PhosphoPoint; PMID 11062068]
- MAPK8 (Mitogen-activated protein kinase 8) activates [this gene product] [HPRD, InnateDB, Lit-BM-17, PhosphoPoint, Wang; PMID 11278799]
- NR3C1 (Glucocorticoid receptor) activates [this gene product] [Cui2007, SIGNOR, Wang; PMID 11742987]
- PBK (Lymphokine-activated killer T-cell-originated protein kinase) activates [this gene product] [SignaLink3; PMID 21715333]
- PRDX1 (Peroxiredoxin-1) activates [this gene product] [SignaLink3; PMID 23334324]
- PRKAA2 (5'-AMP-activated protein kinase catalytic subunit alpha-2) inhibits [this gene product] [PhosphoSite, REACH, RLIMS-P, SIGNOR, iPTMnet; PMID 25799226]
- RBPJ (Recombining binding protein suppressor of hairless) activates [this gene product] [SIGNOR; PMID 17158101]
- TP53 (Cellular tumor antigen p53) activates [this gene product] [SPIKE, Wang; PMID 12890671]
- Signalling regulators without a cited paper, each activates [this gene product]: ATF2, CREB1, GK, ILF3, JUN, KLF5, NPPA, RAPGEF5 [Wang]
- Signalling regulators without a cited paper, each inhibits [this gene product]: TNFAIP3 [Cui2007, Wang]
- TP53 (Cellular tumor antigen p53) induces transcription of [this gene product] [DoRothEA-A, DoRothEA-reviews, ExTRI, HTRI, HTRIdb, KEGG, KEGG-MEDICUS, RegNetwork, TFactS, TRED, TRRUST, DoRothEA confidence A; PMID 12890671, 15611668, 18403641, 20196119, 23149933, 8702807]
- NR3C1 (Glucocorticoid receptor) induces transcription of [this gene product] [ENCODE-proximal, ExTRI, HTRI, HTRIdb, NTNU.Curated, DoRothEA confidence D; PMID 17513787, 18682532, 20858750, 23572530, 24418482]
- ATF2 (Cyclic AMP-dependent transcription factor ATF-2) induces transcription of [this gene product] [ExTRI, GEREDB, HOCOMOCO, IntAct, TRRUST, DoRothEA confidence A; PMID 17681939, 20702711, 24126911]
- CREB1 (Cyclic AMP-responsive element-binding protein 1) induces transcription of [this gene product] [ExTRI, NTNU.Curated, TFactS; PMID 14973073, 18625721, 24126911]
- CEBPB (CCAAT/enhancer-binding protein beta) induces transcription of [this gene product] [ARACNe-GTEx, ENCODE-proximal, ExTRI, HTRI, HTRIdb, NTNU.Curated, DoRothEA confidence D; PMID 18682532, 18761321]
- E2F1 (Transcription factor E2F1) induces transcription of [this gene product] [ENCODE-proximal, ExTRI, JASPAR, NTNU.Curated, TFactS, TRRUST, DoRothEA confidence A; PMID 17471234, 17638884]
- FOSB+JUN complex induces transcription of [this gene product] [ExTRI, NTNU.Curated; PMID 19585511, 20702711]
- FOSB+JUNB complex induces transcription of [this gene product] [ExTRI, NTNU.Curated; PMID 19585511, 20702711]
- FOSB+JUND complex induces transcription of [this gene product] [ExTRI, NTNU.Curated; PMID 19585511, 20702711]
- FOSL1+JUN complex induces transcription of [this gene product] [ExTRI, NTNU.Curated; PMID 19585511, 20702711]
- FOSL1+JUNB complex induces transcription of [this gene product] [ExTRI, NTNU.Curated; PMID 19585511, 20702711]
- FOSL1+JUND complex induces transcription of [this gene product] [ExTRI, NTNU.Curated; PMID 19585511, 20702711]
- FOSL2+JUN complex induces transcription of [this gene product] [ExTRI, NTNU.Curated; PMID 19585511, 20702711]
- FOSL2+JUNB complex induces transcription of [this gene product] [ExTRI, NTNU.Curated; PMID 19585511, 20702711]
- FOSL2+JUND complex induces transcription of [this gene product] [ExTRI, NTNU.Curated; PMID 19585511, 20702711]
- FOS+JUN complex induces transcription of [this gene product] [ExTRI, NTNU.Curated; PMID 19585511, 20702711]
- FOS+JUNB complex induces transcription of [this gene product] [ExTRI, NTNU.Curated; PMID 19585511, 20702711]
- FOS+JUND complex induces transcription of [this gene product] [ExTRI, NTNU.Curated; PMID 19585511, 20702711]
- JUN complex induces transcription of [this gene product] [ExTRI, NTNU.Curated; PMID 19585511, 20702711]
- JUN (Transcription factor Jun) induces transcription of [this gene product] [ENCODE-proximal, ExTRI, NTNU.Curated; PMID 19585511, 20702711]
- JUNB complex induces transcription of [this gene product] [ExTRI, NTNU.Curated; PMID 19585511, 20702711]
- JUNB+JUND complex induces transcription of [this gene product] [ExTRI, NTNU.Curated; PMID 19585511, 20702711]
- JUND complex induces transcription of [this gene product] [ExTRI, NTNU.Curated; PMID 19585511, 20702711]
- JUN+JUNB complex induces transcription of [this gene product] [ExTRI, NTNU.Curated; PMID 19585511, 20702711]
- JUN+JUND complex induces transcription of [this gene product] [ExTRI, NTNU.Curated; PMID 19585511, 20702711]
- AR (Androgen receptor) regulates transcription of [this gene product] [HTRIdb; PMID 20610535]
- ATM (Serine-protein kinase ATM) induces transcription of [this gene product] [TRRUST; PMID 17178844]
- CREM (cAMP-responsive element modulator) represses transcription of [this gene product] [HOCOMOCO, TRRUST, DoRothEA confidence A; PMID 21325296]
- MYC (Myc proto-oncogene protein) represses transcription of [this gene product] [ARACNe-GTEx, TFactS, DoRothEA confidence A; PMID 14519204]
- PGR (Progesterone receptor) induces transcription of [this gene product] [ExTRI, NTNU.Curated, TRRUST, DoRothEA confidence D; PMID 22020934]
- STAT6 (Signal transducer and activator of transcription 6) induces transcription of [this gene product] [TRRUST, DoRothEA confidence D; PMID 18342537]
- USF1 (Upstream stimulatory factor 1) induces transcription of [this gene product] [ExTRI, NTNU.Curated, RegNetwork, TRED, DoRothEA confidence D; PMID 18625721]
- Transcription factors without a cited paper, each regulates transcription of [this gene product]: USF2 [ReMap, RegNetwork, TRED, DoRothEA confidence B]
- hsa-miR-101-3p targets the mRNA of [this gene product] [miRTarBase; PMID 21068409]
- hsa-miR-1468-3p targets the mRNA of [this gene product] [miRTarBase; PMID 32348937]
- hsa-miR-146;hsa-miR-146a targets the mRNA of [this gene product] [miRTarBase; PMID 23825193]
- hsa-miR-200c targets the mRNA of [this gene product] [miRTarBase; PMID 27696308]
- hsa-miR-940 targets the mRNA of [this gene product] [miRTarBase; PMID 24675421]
- Small molecules without a cited paper, each acts on [this gene product]: 3657, 5291, 644241 [CancerDrugsDB]
- Acetylation at Lys57 by EP300 [SIGNOR; PMID 20626350]
- Phosphorylation at Ser296 by MAPK1 [HPRD, KEA, PhosphoNetworks, PhosphoSite, SIGNOR, phosphoELM; PMID 16286470]; MAPK3 [PhosphoNetworks, SIGNOR; PMID 16286470]
- Phosphorylation at Ser323 by MAPK1 [HPRD, KEA, PhosphoSite, SIGNOR, phosphoELM; PMID 16286470]; MAPK3 [SIGNOR; PMID 16286470]
- Phosphorylation at Ser334 by PRKAA2 [PhosphoSite, REACH, RLIMS-P, SIGNOR; PMID 25799226]
- Phosphorylation at Ser359 by MAPK3 [PhosphoNetworks, PhosphoSite, SIGNOR, Sparser; PMID 10617468, 24253595]; MAPK1 [HPRD, KEA, PhosphoNetworks, PhosphoSite, SIGNOR, phosphoELM; PMID 10617468]; MAP2K2 [KEA; PMID 10617468]
- Phosphorylation at Ser364 by MAPK3 [BEL-Large-Corpus, HPRD, KEA, PhosphoNetworks, PhosphoSite, SIGNOR, Sparser, phosphoELM; PMID 10617468, 24253595]; MAPK1 [PhosphoNetworks, SIGNOR; PMID 10617468]; MAP2K1 [KEA; PMID 10617468]
- Binding partners, no direction known: CKS1B [HINT, HPRD, SPIKE; PMID 16286470, 18519678, 17145710]

Intercellular roles and location: intracellular
SIGNOR pathways: P38 Signaling
NetPath pathways: Epidermal growth factor receptor (EGFR)
SignaLink pathways: Receptor tyrosine kinase

Target: DUSP1
Identifier: P28562
Protein name: Dual specificity protein phosphatase 1